15 reactions in ModelSEED biochemistry, ordered through shared intermediates.

1. R05424 (rxn03724): Ethylenzene <=> 2 H+ + Styrene. EC 1.14.12.12; dG'0 2.7 +/- 0.6 kcal/mol (eQuilibrator)
2. R05440 (rxn03740): NADH + O2 + H+ + Ethylenzene => NAD + cis-1,2-Dihydro-3-ethylcatechol. EC 1.14.12.-
3. cis-1,2-Dihydro-3-ethylcatechol:NAD+ oxidoreductase (rxn03624): NAD + cis-1,2-Dihydro-3-ethylcatechol => NADH + H+ + 3-Ethylcatechol. EC 1.3.1.66
4. R05416 (rxn03716): O2 + 3-Ethylcatechol => H+ + 2-Hydroxy-6-oxo-octa-2,4-dienoate. EC 1.13.11.-
5. 2-Hydroxy-6-oxo-octa-2,4-dienoate acylhydrolase (rxn03667): H2O + 2-Hydroxy-6-oxo-octa-2,4-dienoate => H+ + Propionate + Oxopent-4-enoate. EC 3.7.1.-; dG'0 -14.8 +/- 0.7 kcal/mol (eQuilibrator)
6. ethylbenzene:(acceptor) oxidoreductase (rxn06960): H2O + Ethylenzene + A <=> (S)-1-Phenylethanol + AH2. EC 1.17.99.2
7. (S)-1-phenylethanol:NAD+ oxidoreductase (rxn11652): (S)-1-Phenylethanol <=> 2 H+ + Acetophenone + 2 e-. EC 1.1.-.-, 1.1.1.311
8. R05427 (rxn03727): O2 + 2 Acetophenone => 2 2-Hydroxyacetophenone. EC 1.14.12.12
9. R05425 (rxn11656): NADH + O2 + H+ + Ethylenzene => H2O + NAD + (S)-1-Phenylethanol. EC 1.14.12.12
10. R05426 (rxn11657): NADH + O2 + H+ + (S)-1-Phenylethanol => 2 H2O + NAD + Acetophenone. EC 1.14.12.12
11. acetophenone:carbon-dioxide ligase (ADP-forming) (rxn39499): H2O + 2 ATP + H2CO3 + Acetophenone <=> 2 ADP + 2 Phosphate + 2 H+ + Benzoyl acetate. EC 6.4.1.8; dG'0 -7.7 +/- 0.4 kcal/mol (eQuilibrator)
12. benzoyl acetate: CoA ligase (rxn03752): ATP + CoA + Benzoyl acetate <=> PPi + AMP + Benzoyl acetyl-CoA. EC 6.2.1.-; dG'0 -2.8 +/- 0.4 kcal/mol (eQuilibrator)
13. R05506 (rxn03796): CoA + Benzoyl acetyl-CoA <=> Acetyl-CoA + Benzoyl-CoA. EC 2.3.1.-, 2.3.1.16; dG'0 -7.4 +/- 0.4 kcal/mol (eQuilibrator)
14. acetophenone:carbon-dioxide ligase (ADP-forming) (rxn03753): H+ + Benzoyl acetate => CO2 + Acetophenone. EC 6.4.1.-, 6.4.1.8
15. (S)-1-phenylethanol:NAD+ oxidoreductase (rxn39498): NAD + (S)-1-Phenylethanol <=> NADH + H+ + Acetophenone. EC 1.1.1.311; dG'0 6.4 +/- 0.3 kcal/mol (eQuilibrator)

Name of this KEGG pathway: Ethylbenzene degradation